Regulon: L13_leader regulon
Species: Streptococcus agalactiae 2603V/R
Database: RegPrecise 3
Biological process: Ribosome biogenesis
Regulator family: RF00555
Regulog: L13_leader - Streptococcaceae
Regulator type: RNA regulatory element
Size: 2 genes in 1 operons
Method: comparative genomics reconstruction; positions are relative to the first gene's start codon

Regulated operons:
- rplM-rpsI. Element: GTATTGTTTACCCCA... at -102 (score 57.4). Genes: rplM (SAG0214): LSU ribosomal protein L13p (L13Ae); rpsI (SAG0215): SSU ribosomal protein S9p (S16e).
